# Probable acrylyl-CoA reductase AcuI (acuI, b3253, UniProt P26646)

Organism: Escherichia coli K-12 MG1655
EC: 1.3.1.84
General function: zinc ion binding
Specific function: Probably catalyzes the NADPH-dependent reduction of acrylyl-CoA to propanoyl-CoA.

## Pathways
Microbial metabolism in diverse environments (ec01120); Reductive carboxylate cycle (CO2 fixation) (ec00720)

## Gene Ontology
Function: acryloyl-CoA reductase (NADP+) activity; cytoplasm; zinc ion binding